Reaction: (4R,5S)-dethiobiotin [side 1] = (4R,5S)-dethiobiotin [side 2]
Mass and charge balanced. Transport between compartments.
Compounds:
- (4R,5S)-dethiobiotin (MNXM1020; chebi:149473), C10H17N2O3, charge -1, SMILES C[C@@H]1NC(=O)N[C@@H]1CCCCCC(=O)[O-]

The same reaction in each source database:
- BiGG: Dethiobiotin [cytosol] + H+ [cytosol] = Dethiobiotin [extracellular]
- BiGG: Dethiobiotin [model boundary] = Dethiobiotin [extracellular]
- ModelSEED: Dethiobiotin [inside] = Dethiobiotin [outside]

Names: EX dtbt; Transport of dethiobiotin, mitochondrial; Transport of dethiobiotin; U139

Source identifiers: BiGG DTBTt, BiGG EX_dtbt_e, ModelSEED rxn13121
MetaNetX MNXR137365
